Compound: 1-Pentyl-3-(1-naphthoyl)indole
KEGG compound C22748
Also called: JWH-018; 1-Naphthalenyl(1-pentyl-1H-indol-3-yl)methanone

[Properties]
  Formula: C24H23NO
  Exact mass: 341.1780
  Mol weight: 341.44

[Classification]
  Narcotics and psychotropics in Japan [br08308.html] > Narcotics by Cabinet Order Article 1 (163 substances)

[Cross-references]
  CAS: 209414-07-3
  PubChem: 497620103
